Reaction: (E)-4-coumaroyl-CoA (MNXM1363816) + Delphin (MNXM1371156) = Delphinidin 3-O-beta-D-glucoside 5-O-(6-coumaroyl-beta-D-glucoside) (MNXM1364657) + CoA (MNXM727276)
Mass and charge balanced.

The same reaction in each source database:
- ModelSEED: 4-Coumaroyl-CoA + Delphin = CoA + Delphinidin 3-O-beta-D-glucoside 5-O-(6-coumaroyl-beta-D-glucoside)

Names: hydroxycinnamoyl-CoA:anthocyanidin 3,5-diglucoside 5-O-glucoside-6'''-O-hydroxycinnamoyltransferase; 5-O-glucoside-6'''-O-hydroxycinnamoyltransferase; R07883; hydroxycinnamoyl-CoA:anthocyanidin 3,5-diglucoside; anthocyanin 5-(6'''-hydroxycinnamoyltransferase)
EC numbers: 2.3.1.153 (anthocyanin 5-(6'''-hydroxycinnamoyltransferase))
Source identifiers: ModelSEED rxn07673
MetaNetX MNXR196044
